Relations of Homo sapiens 5beta-cholestane-3alpha,7alpha,26-triol in Recon X, through Pathway Commons
Pathway Commons derived these pairs by rule from the database's reactions. Any PMIDs belong to those reactions, and may not test the pair.

5beta-cholestane-3alpha,7alpha,26-triol is produced from 3alpha,7alpha-dihydroxy-5beta-cholestan-26-al [PMID 5487878, 6338006, 6379302, 9660774]; 5beta-cholestane-3alpha,7alpha-diol [PMID 1708392, 2019602, 9660774].
5beta-cholestane-3alpha,7alpha,26-triol is used to produce 3alpha,7alpha-dihydroxy-5beta-cholestan-26-al [PMID 1708392, 5487878, 6338006, 6379302, 9660774].